A human disease entry

[Pathogens]
- Human herpesvirus 1
- Human herpesvirus 2

[Networks]
- Herpes simplex virus 1 (HSV-1) (nt06168)
- Complement cascade (nt06513)
- TNF signaling (nt06516)
- TLR signaling (nt06517)
- RLR signaling (nt06519)
- CGAS-STING signaling (nt06520)
- NLR signaling (nt06521)
- mTOR signaling (nt06522)
- Apoptosis (nt06524)

[Drugs]
- Acyclovir
- Acyclovir sodium
- Penciclovir
- Ganciclovir
- Famciclovir
- Valacyclovir hydrochloride
- Foscarnet sodium
- Trifluridine
- Acyclovir and hydrochortisone

Name of this disease: Herpes simplex virus infection
KEGG disease H00365
Also called: HSV infection
Category: Viral infectious disease

Herpes simplex virus infection is caused by Herpes simplex virus type 1 (HSV-1) and Herpes simplex virus type 2 (HSV-2), Simplex viruses in the order Herpesvirales of dsDNA viruses. Humans are the only natural host and reservoir for the HSV virus. HSV are human neurotropic viruses that establish latent infection in dorsal root ganglia (DRG) for the entire life of the host. HSV infects the human host via mucosal surfaces or damaged skin, and most primary infections are asymptomatic. HSV-1 is mainly associated with orofacial lesions, yet it is also the cause of infectious blindness and viral encephalitis in adults. HSV-2 is mainly associated with genital lesions and neonatal encephalitis.

[Disease pathway maps]
- Herpes simplex virus 1 infection (hsa05168)

[Classification]
- Human diseases in ICD-11 classification > 01 Certain infectious or parasitic diseases > Predominantly sexually transmitted infections > 1A94  Anogenital herpes simplex infection
- Human diseases in ICD-11 classification > 01 Certain infectious or parasitic diseases > Viral infections characterised by skin or mucous membrane lesions > 1F00  Herpes simplex infections
- Pathway-based classification of diseases > Signal transduction > nt06516  TNF signaling
- Pathway-based classification of diseases > Signal transduction > nt06522  mTOR signaling
- Pathway-based classification of diseases > Cellular process > nt06524  Apoptosis
- Pathway-based classification of diseases > Immune system > nt06513  Complement cascade
- Pathway-based classification of diseases > Immune system > nt06517  TLR signaling
- Pathway-based classification of diseases > Immune system > nt06521  NLR signaling
- Pathway-based classification of diseases > Immune system > nt06519  RLR signaling
- Pathway-based classification of diseases > Immune system > nt06520  CGAS-STING signaling
- Genome-based classification of infectious diseases > Viral infections > Infections caused by dsDNA viruses
- Infectious diseases by law in Japan [br08406.html]

[Cross-references]
- ICD-11: 1A94 1F00
- MeSH: D006561
- MedlinePlus: 001324

[References]
- Steiner I and Benninger F. Update on herpes virus infections of the nervous system. Curr Neurol Neurosci Rep 13:414 (2013) doi:10.1007/s11910-013-0414-8
- Hill GM et al. Herpes simplex keratitis. Dis Mon 60:239-46 (2014) doi:10.1016/j.disamonth.2014.03.003
- Tognarelli EI et al. Herpes Simplex Virus Evasion of Early Host Antiviral Responses. Front Cell Infect Microbiol 9:127 (2019) doi:10.3389/fcimb.2019.00127
- Chisholm C and Lopez L. Cutaneous infections caused by Herpesviridae: a review. Arch Pathol Lab Med 135:1357-62 (2011) doi:10.5858/arpa.2010-0156-RS
